Atg4a (MGI:MGI:2147903)
Organism: Mus musculus
Type: Gene Ontology causal activity model

Annotated activities:
- Atg4a has cysteine-type peptidase activity [sequence orthology: GO_REF:0000008]